Curated chemical-gene interactions, Comparative Toxicogenomics Database
Organism: organism not stated

Interactions in context:
- NEIL1 protein affects the cleavage of the compound (PMID 20067321)

Compound: 4,6-diamino-5-N-formamidopyrimidine (MeSH C039544)
